IL-17 cytokines in tubal fibrosis and infertility due to salpingitis
Role of IL-17 cytokines in tubal fibrosis and infertility due to salpingitis. Jiao Zhao, et al. Mol Biol Rep. 2025 Oct 30;53(1). PMC12575467, F1

Schematic diagram of the IL-17C signaling pathway in fallopian tube inflammation

Text mining of the figure suggests these Homo sapiens genes: IL17RE, IL17RC, STAT3
